Silver
Labeo rohita, Comparative Toxicogenomics Database, MeSH D012834

Silver analog affects the expression of mRNA:
- MT (PMID 27346854)

Silver analog results in decreased expression of mRNA:
- TF (PMID 27346854)

Effects on cell and tissue processes:
- Silver analog results in increased cellular response to DNA damage stimulus, in Liver (PMID 27346854)
